IL7R: innate immunity interactions
Curated in InnateDB. Organism: Homo sapiens.

ACTB interacts with IL7R (physical association). anti bait coimmunoprecipitation, CD4-positive helper T cell, PMID 20167604
CALM1 interacts with IL7R (physical association). anti bait coimmunoprecipitation, CD4-positive helper T cell, PMID 20167604
CCT5 interacts with IL7R (physical association). anti bait coimmunoprecipitation, CD4-positive helper T cell, PMID 20167604
CFL2 interacts with IL7R (physical association). anti bait coimmunoprecipitation, CD4-positive helper T cell, PMID 20167604
Complex of 3 interactors (physical association). coimmunoprecipitation, kidney, PMID 8266077
Complex of 3 interactors (physical association). fluorescence technology, pro-B cell, peripheral blood, PMID 11418668
Complex of 3 interactors (physical association; IL7R dna). electrophoretic mobility shift assay, epithelial cell, cervical cancer cell line, PMID 15722553
DBNL interacts with IL7R (physical association). anti bait coimmunoprecipitation, CD4-positive helper T cell, PMID 20167604
ENO2 interacts with IL7R (physical association). anti bait coimmunoprecipitation, CD4-positive helper T cell, PMID 20167604
GAPDH interacts with IL7R (physical association). anti bait coimmunoprecipitation, CD4-positive helper T cell, PMID 20167604
IL7R interacts with ACTG1 (physical association). anti bait coimmunoprecipitation, CD4-positive helper T cell, PMID 20167604
IL7R interacts with ALB (physical association). anti bait coimmunoprecipitation, CD4-positive helper T cell, PMID 20167604
IL7R interacts with APOA1 (physical association). anti bait coimmunoprecipitation, CD4-positive helper T cell, PMID 20167604
IL7R interacts with APRT (physical association). anti bait coimmunoprecipitation, CD4-positive helper T cell, PMID 20167604
IL7R interacts with ARHGDIA (physical association). anti bait coimmunoprecipitation, CD4-positive helper T cell, PMID 20167604
IL7R interacts with ARPC5 (physical association). anti bait coimmunoprecipitation, CD4-positive helper T cell, PMID 20167604
IL7R interacts with ATP5B (physical association). anti bait coimmunoprecipitation, CD4-positive helper T cell, PMID 20167604
IL7R interacts with BCL6 (physical association; IL7R dna). chromatin immunoprecipitation assay, B cell, ascites, PMID 19965633
IL7R interacts with CALR (physical association). anti bait coimmunoprecipitation, CD4-positive helper T cell, PMID 20167604
IL7R interacts with CAPNS1 (physical association). anti bait coimmunoprecipitation, CD4-positive helper T cell, PMID 20167604
IL7R interacts with CAPZA1 (physical association). anti bait coimmunoprecipitation, CD4-positive helper T cell, PMID 20167604
IL7R interacts with CAPZB (physical association). anti bait coimmunoprecipitation, CD4-positive helper T cell, PMID 20167604
IL7R interacts with CCS (physical association). anti bait coimmunoprecipitation, CD4-positive helper T cell, PMID 20167604
IL7R interacts with CFL1 (physical association). anti bait coimmunoprecipitation, CD4-positive helper T cell, PMID 20167604
IL7R interacts with CLIC1 (physical association). anti bait coimmunoprecipitation, CD4-positive helper T cell, PMID 20167604
IL7R interacts with COTL1 (physical association). anti bait coimmunoprecipitation, CD4-positive helper T cell, PMID 20167604
IL7R interacts with ECH1 (physical association). anti bait coimmunoprecipitation, CD4-positive helper T cell, PMID 20167604
IL7R interacts with ENO1 (physical association). anti bait coimmunoprecipitation, CD4-positive helper T cell, PMID 20167604
IL7R interacts with ERP29 (physical association). anti bait coimmunoprecipitation, CD4-positive helper T cell, PMID 20167604
IL7R interacts with EZR (physical association). anti bait coimmunoprecipitation, CD4-positive helper T cell, PMID 20167604
IL7R interacts with F13A1 (physical association). anti bait coimmunoprecipitation, CD4-positive helper T cell, PMID 20167604
IL7R interacts with FGG (physical association). anti bait coimmunoprecipitation, CD4-positive helper T cell, PMID 20167604
IL7R interacts with FYN (physical association). anti bait coimmunoprecipitation, pre-B cell, PMID 7515933; affinity chromatography technology, PMID 7515933
IL7R interacts with GRB2 (physical association). anti bait coimmunoprecipitation, CD4-positive helper T cell, PMID 20167604
IL7R interacts with GSN (physical association). anti bait coimmunoprecipitation, CD4-positive helper T cell, PMID 20167604
IL7R interacts with GSTP1 (physical association). anti bait coimmunoprecipitation, CD4-positive helper T cell, PMID 20167604
IL7R interacts with HSPA1A (physical association). anti bait coimmunoprecipitation, CD4-positive helper T cell, PMID 20167604
IL7R interacts with HSPA1L (physical association). anti bait coimmunoprecipitation, CD4-positive helper T cell, PMID 20167604
IL7R interacts with HSPA5 (physical association). anti bait coimmunoprecipitation, CD4-positive helper T cell, PMID 20167604
IL7R interacts with HSPA6 (physical association). anti bait coimmunoprecipitation, CD4-positive helper T cell, PMID 20167604
IL7R interacts with HSPA8 (physical association). anti bait coimmunoprecipitation, CD4-positive helper T cell, PMID 20167604
IL7R interacts with HSPB1 (physical association). anti bait coimmunoprecipitation, CD4-positive helper T cell, PMID 20167604
IL7R interacts with HSPD1 (physical association). anti bait coimmunoprecipitation, CD4-positive helper T cell, PMID 20167604
IL7R interacts with IL2RG (physical association). anti bait coimmunoprecipitation, CD4-positive helper T cell, PMID 20167604; proximity ligation assay, PMID 23726671
IL7R interacts with IL7 (physical association). protein cross-linking with a bifunctional reagent, kidney, PMID 8266077
IL7R interacts with ITGA2B (physical association). anti bait coimmunoprecipitation, CD4-positive helper T cell, PMID 20167604
IL7R interacts with JAK1 (physical association). anti bait coimmunoprecipitation, CD4-positive helper T cell, PMID 20167604
IL7R interacts with JAK3 (physical association). anti bait coimmunoprecipitation, CD4-positive helper T cell, PMID 20167604; affinity chromatography technology, PMID 17554063
IL7R interacts with LCP1 (physical association). anti bait coimmunoprecipitation, CD4-positive helper T cell, PMID 20167604
IL7R interacts with LDHB (physical association). anti bait coimmunoprecipitation, CD4-positive helper T cell, PMID 20167604
IL7R interacts with LGALSL (physical association). anti bait coimmunoprecipitation, CD4-positive helper T cell, PMID 20167604
IL7R interacts with MAPK3 (physical association). anti bait coimmunoprecipitation, CD4-positive helper T cell, PMID 20167604
IL7R interacts with MAPRE1 (physical association). anti bait coimmunoprecipitation, CD4-positive helper T cell, PMID 20167604
IL7R interacts with MSN (physical association). anti bait coimmunoprecipitation, CD4-positive helper T cell, PMID 20167604
IL7R interacts with MTPN (physical association). anti bait coimmunoprecipitation, CD4-positive helper T cell, PMID 20167604
IL7R interacts with MYL1 (physical association). anti bait coimmunoprecipitation, CD4-positive helper T cell, PMID 20167604
IL7R interacts with MYL3 (physical association). anti bait coimmunoprecipitation, CD4-positive helper T cell, PMID 20167604
IL7R interacts with MYL6 (physical association). anti bait coimmunoprecipitation, CD4-positive helper T cell, PMID 20167604
IL7R interacts with NAPA (physical association). anti bait coimmunoprecipitation, CD4-positive helper T cell, PMID 20167604
IL7R interacts with NSFL1C (physical association). anti bait coimmunoprecipitation, CD4-positive helper T cell, PMID 20167604
IL7R interacts with P4HB (physical association). anti bait coimmunoprecipitation, CD4-positive helper T cell, PMID 20167604
IL7R interacts with PARK7 (physical association). anti bait coimmunoprecipitation, CD4-positive helper T cell, PMID 20167604
IL7R interacts with PDIA6 (physical association). anti bait coimmunoprecipitation, CD4-positive helper T cell, PMID 20167604
IL7R interacts with PDLIM1 (physical association). anti bait coimmunoprecipitation, CD4-positive helper T cell, PMID 20167604
IL7R interacts with PEBP1 (physical association). anti bait coimmunoprecipitation, CD4-positive helper T cell, PMID 20167604
IL7R interacts with PFN1 (physical association). anti bait coimmunoprecipitation, CD4-positive helper T cell, PMID 20167604
IL7R interacts with PLEK (physical association). anti bait coimmunoprecipitation, CD4-positive helper T cell, PMID 20167604
IL7R interacts with PPBP (physical association). anti bait coimmunoprecipitation, CD4-positive helper T cell, PMID 20167604
IL7R interacts with PRDX2 (physical association). anti bait coimmunoprecipitation, CD4-positive helper T cell, PMID 20167604
IL7R interacts with PRDX3 (physical association). anti bait coimmunoprecipitation, CD4-positive helper T cell, PMID 20167604
IL7R interacts with PRDX6 (physical association). anti bait coimmunoprecipitation, CD4-positive helper T cell, PMID 20167604
IL7R interacts with PSMA5 (physical association). anti bait coimmunoprecipitation, CD4-positive helper T cell, PMID 20167604
IL7R interacts with RAD21 (physical association). two hybrid, PMID 22145905
IL7R interacts with RPSA (physical association). anti bait coimmunoprecipitation, CD4-positive helper T cell, PMID 20167604
IL7R interacts with S100A4 (physical association). anti bait coimmunoprecipitation, CD4-positive helper T cell, PMID 20167604
IL7R interacts with SH3BGRL (physical association). anti bait coimmunoprecipitation, CD4-positive helper T cell, PMID 20167604
IL7R interacts with SOD2 (physical association). anti bait coimmunoprecipitation, CD4-positive helper T cell, PMID 20167604
IL7R interacts with SRI (physical association). anti bait coimmunoprecipitation, CD4-positive helper T cell, PMID 20167604
IL7R interacts with STAT1 (physical association). anti bait coimmunoprecipitation, CD4-positive helper T cell, PMID 20167604
IL7R interacts with STAT3 (physical association). anti bait coimmunoprecipitation, CD4-positive helper T cell, PMID 20167604
IL7R interacts with STAT5A (physical association). anti bait coimmunoprecipitation, CD4-positive helper T cell, PMID 20167604
IL7R interacts with TAGLN2 (physical association). anti bait coimmunoprecipitation, CD4-positive helper T cell, PMID 20167604
IL7R interacts with TF (physical association). anti bait coimmunoprecipitation, CD4-positive helper T cell, PMID 20167604
IL7R interacts with TPM3 (physical association). anti bait coimmunoprecipitation, CD4-positive helper T cell, PMID 20167604
IL7R interacts with TPM4 (physical association). anti bait coimmunoprecipitation, CD4-positive helper T cell, PMID 20167604
IL7R interacts with TUBA1A (physical association). anti bait coimmunoprecipitation, CD4-positive helper T cell, PMID 20167604
IL7R interacts with TUBA1B (physical association). anti bait coimmunoprecipitation, CD4-positive helper T cell, PMID 20167604
IL7R interacts with TUBA1C (physical association). anti bait coimmunoprecipitation, CD4-positive helper T cell, PMID 20167604
IL7R interacts with TUBA4A (physical association). anti bait coimmunoprecipitation, CD4-positive helper T cell, PMID 20167604
IL7R interacts with TUBB (physical association). anti bait coimmunoprecipitation, CD4-positive helper T cell, PMID 20167604
IL7R interacts with TUBB1 (physical association). anti bait coimmunoprecipitation, CD4-positive helper T cell, PMID 20167604
IL7R interacts with TUBB2A (physical association). anti bait coimmunoprecipitation, CD4-positive helper T cell, PMID 20167604
IL7R interacts with TUBB3 (physical association). anti bait coimmunoprecipitation, CD4-positive helper T cell, PMID 20167604
IL7R interacts with TUBB4A (physical association). anti bait coimmunoprecipitation, CD4-positive helper T cell, PMID 20167604
IL7R interacts with TUBB4B (physical association). anti bait coimmunoprecipitation, CD4-positive helper T cell, PMID 20167604
IL7R interacts with TUBBP1 (physical association). anti bait coimmunoprecipitation, CD4-positive helper T cell, PMID 20167604
IL7R interacts with TXN (physical association). anti bait coimmunoprecipitation, CD4-positive helper T cell, PMID 20167604
IL7R interacts with VCL (physical association). anti bait coimmunoprecipitation, CD4-positive helper T cell, PMID 20167604
IL7R interacts with VCP (physical association). anti bait coimmunoprecipitation, CD4-positive helper T cell, PMID 20167604
IL7R interacts with YWHAB (physical association). anti bait coimmunoprecipitation, CD4-positive helper T cell, PMID 20167604
IL7R interacts with YWHAZ (physical association). anti bait coimmunoprecipitation, CD4-positive helper T cell, PMID 20167604
IL7R interacts with ZYX (physical association). anti bait coimmunoprecipitation, CD4-positive helper T cell, PMID 20167604
IL7R physically interacts with RELA (physical interaction; IL7R dna). chromatin immunoprecipitation assays, epithelial cell, cervical cancer cell line, PMID 15722553; electrophoretic mobility supershift assay, PMID 15722553
LGALS1 interacts with IL7R (physical association). anti bait coimmunoprecipitation, CD4-positive helper T cell, PMID 20167604
MAPK1 interacts with IL7R (physical association). anti bait coimmunoprecipitation, CD4-positive helper T cell, PMID 20167604
PDIA3 interacts with IL7R (physical association). anti bait coimmunoprecipitation, CD4-positive helper T cell, PMID 20167604
PSME1 interacts with IL7R (physical association). anti bait coimmunoprecipitation, CD4-positive helper T cell, PMID 20167604
PSME2 interacts with IL7R (physical association). anti bait coimmunoprecipitation, CD4-positive helper T cell, PMID 20167604
SOD1 interacts with IL7R (physical association). anti bait coimmunoprecipitation, CD4-positive helper T cell, PMID 20167604
TTR interacts with IL7R (physical association). anti bait coimmunoprecipitation, CD4-positive helper T cell, PMID 20167604
TUBA3C interacts with IL7R (physical association). anti bait coimmunoprecipitation, CD4-positive helper T cell, PMID 20167604
TUBA8 interacts with IL7R (physical association). anti bait coimmunoprecipitation, CD4-positive helper T cell, PMID 20167604
TUBB6 interacts with IL7R (physical association). anti bait coimmunoprecipitation, CD4-positive helper T cell, PMID 20167604